LINC01949 (Homo sapiens): relations recorded in Comparative Toxicogenomics Database

LINC01949 is affected by S-(1,2-dichlorovinyl)-L-cysteine [PMID 35811015]; lipopolysaccharide [PMID 35811015]; methylmercury chloride [PMID 28001369].